Broad Antiviral Strategy: Inhibitors of Human DHODH Pave the Way for Host-Targeting Antivirals against Emerging and Re-Emerging Viruses
A Broad Antiviral Strategy: Inhibitors of Human DHODH Pave the Way for Host-Targeting Antivirals against Emerging and Re-Emerging Viruses. Yucheng Zheng, et al. Viruses. 2022 May;14(5):928. PMC9146014, F1

Pyrimidine synthesis pathway in humans. The de novo synthesis pathway of pyrimidine is represented by blue arrows, and the salvage pathway is represented by green arrows. The de novo synthesis pathway begins with dihydroorotate from glutamine and aspartate under the action of CAD multifunctional enzymes (steps 1–3). The mitochondrial inner membrane protein DHODH oxidizes DHO to produce orotate (step 4). Orotate is subsequently phosphorylated and produces UMP from the bifunctional enzyme UMPS (steps 5–6). In the salvage pathway, exogenous uridine and cytidine can be transformed into UMP and CTP, respectively. UDP is the raw material for DNA synthesis. CTP and UTP are the raw materials for RNA synthesis. CAD, carbamoyl phosphate synthetase, aspartate transcarbamoylase, and dihydroorotase; UMP, uridine monophosphate; DHODH, dihydroorotate dehydrogenase; UDP, uridine diphosphate; UTP, uridine triphosphate; CMP, cytidine monophosphate; CDP, cytidine diphosphate; CTP, cytidine triphosphate; CTPS, CTP synthase; dUDP, deoxy-UDP; dTTP, deoxythymidine triphosphate; UMPS, uridine monophosphate synthetase; CMPK, cytidine monophosphate kinase; NDPK, nucleoside-diphosphate kinase; CDA, cytidine deaminase; UCK, uridine or cytidine kinase; RR, ribonucleotide reductase.

Candidate Homo sapiens genes, from OCR of the figure and alias matching: CAD, DHODH, UMPS, UCK2, CDA, CMPK1
Candidate Mus musculus genes, from OCR of the figure and alias matching: Cad, Dhodh, Umps, Uck2, Cda, Cmpk1
